# D-arabinose 1-dehydrogenase
KEGG ortholog K00063
Symbol: ARA1
EC: 1.1.1.117

[Reactions catalysed]
  D-Arabinose + NAD+ <=> D-Arabinono-1,4-lactone + NADH + H+ (R01574)
  D-Arabinose + NADP+ <=> D-Arabinono-1,4-lactone + NADPH + H+ (R01575)

[Pathways]
  Ascorbate and aldarate metabolism (map00053)
  Metabolic pathways (map01100)

[Functional classification]
  Enzymes > 1. Oxidoreductases > 1.1  Acting on the CH-OH group of donors > 1.1.1  With NAD+ or NADP+ as acceptor > 1.1.1.117  D-arabinose 1-dehydrogenase [NAD(P)+]

[Genes in model organisms]
  Saccharomyces cerevisiae (budding yeast): ARA1

[Cross-references]
  COG: COG0656
  GO: 0045290

[References]
  Amako K et al. NAD+-specific D-arabinose dehydrogenase and its contribution to erythroascorbic acid production in Saccharomyces cerevisiae. FEBS Lett 580:6428-34 (2006) doi:10.1016/j.febslet.2006.10.058
